Mark3: innate immunity interactions
Curated in InnateDB. Organism: Mus musculus.

- Mark3 physically interacts with Ksr1 (physical interaction). anti bait coimmunoprecipitation, brain, PMID 11741534